Type: synthetic organic

Targets:
- sphingosine kinase 1 [SPHK1] (inhibitor, inhibition; pIC50 5.4; human; PMID 30889352)
- sphingosine kinase 2 [SPHK2] (inhibitor, inhibition, selective; pIC50 7.4; human; PMID 30889352)

Ligand: compound 55 [PMID: 30889352]